Transcription factor: GTF3A (general transcription factor IIIA)
Organism: Homo sapiens
Source: CollecTRI
Content: signed transcription factor to target gene interactions collected from curated and text-mined resources

Activated targets (1):
- BAG3 (BAG cochaperone 3): TRRUST; PMID 19282432

Targets with no sign in the literature, counted as activated by default (27):
- IGF2 (insulin like growth factor 2): ExTRI; PMID 7535092
- PLAU (plasminogen activator, urokinase): ExTRI; PMID 8968087
- BIRC5 (baculoviral IAP repeat containing 5): ExTRI; PMID 18979278
- GPS2 (G protein pathway suppressor 2): ExTRI; PMID 11217081
- BTK (Bruton tyrosine kinase): ExTRI; PMID 2448298
- KDR (kinase insert domain receptor): ExTRI; PMID 22167188
- FUS (FUS DNA/RNA binding protein): TRRUST; PMID 12364590
- SCN5A (sodium voltage-gated channel alpha subunit 5): ExTRI; PMID 9737930
- ERVK-11 (endogenous retrovirus group K member 11): ExTRI; PMID 2448298
- LCT (lactase): ExTRI; PMID 3292524
- GTF3A (general transcription factor IIIA): ExTRI; PMID 2040372, 7929274
- BOK (BCL2 family apoptosis regulator BOK): ExTRI; PMID 22185759
- ADM (adrenomedullin): TRRUST; PMID 12630823
- PDGFA (platelet derived growth factor subunit A): ExTRI; PMID 17984069
- ACTG2 (actin gamma 2, smooth muscle): ExTRI; PMID 24802754
- LPP (LIM domain containing preferred translocation partner in lipoma): ExTRI; PMID 3292524
- NPPB (natriuretic peptide B): ExTRI; PMID 20606005
- VEGFA (vascular endothelial growth factor A): ExTRI; PMID 19420388
- NME1 (NME/NM23 nucleoside diphosphate kinase 1): ExTRI; PMID 16440314
- LIPG (lipase G, endothelial type): ExTRI; PMID 23102786
- STAT1 (signal transducer and activator of transcription 1): TRRUST; PMID 12364590
- RAD51B (RAD51 paralog B): TRRUST; PMID 9878257
- ABCA1 (ATP binding cassette subfamily A member 1): ExTRI; PMID 24807696
- EPO (erythropoietin): ExTRI; PMID 12223449
- CXCL8 (C-X-C motif chemokine ligand 8): ExTRI; PMID 22621400
- HSPA4 (heat shock protein family A (Hsp70) member 4): ExTRI; PMID 9060426
- TNF (tumor necrosis factor): ExTRI; PMID 22621400
